Relations of Homo sapiens OR5D3P in Comparative Toxicogenomics Database, through Pathway Commons

OR5D3P is affected by ivermectin [PMID 32959892].